OAS2: pathway-derived functional interactions
Reactome functional interaction network. Organism: Homo sapiens.

OAS2 is acted on by [expression control] STAT1, STAT2.